Cd80: innate immunity interactions
Curated in InnateDB. Organism: Mus musculus.

Cd80 interacts with Rela (physical association; Cd80 dna). chromatin immunoprecipitation assay, dendritic cell, bone marrow, PMID 21119111
Cd80 interacts with Sfpi1 (physical association; Cd80 dna). chromatin immunoprecipitation assay, dendritic cell, bone marrow, PMID 21119111
Irf4 interacts with Cd80 (physical association; Cd80 dna). chromatin immunoprecipitation assay, dendritic cell, bone marrow, PMID 21119111; chromatin immunoprecipitation assay, dendritic cell, bone marrow-derived dendritic cell, PMID 24362890